Reaction catalysed:
- a beta-D-glucosyl-(1<->1')-N-acylsphing-4-enine + UDP-alpha-D-galactose = a beta-D-Gal-(1->4)-beta-D-Glc-(1<->1)-Cer(d18:1(4E)) + UDP + H(+)
Rhea reactions: a beta-D-glucosyl-(1<->1')-N-acylsphing-4-enine + UDP-alpha-D-galactose = a beta-D-Gal-(1->4)-beta-D-Glc-(1<->1)-Cer(d18:1(4E)) + UDP + H(+) (RHEA:31495)
Cofactors recorded on its proteins: Mn(2+) (7), Mg(2+) (3), Ca(2+) (2)
Pathways recorded on its proteins:
- Protein modification; protein glycosylation (7)
- Sphingolipid metabolism (7)

Swiss-Prot proteins (7 in 5 organisms):
- Danio rerio (Zebrafish) (Brachydanio rerio): b4galt5 (Q3YL68)
- Homo sapiens (Human): B4GALT5 (O43286), B4GALT6 (Q9UBX8)
- Mus musculus (Mouse): B4galt5 (Q9JMK0), B4galt6 (Q9WVK5)
- Rattus norvegicus (Rat): B4galt6 (O88419)
- Sus scrofa (Pig): B4GALT5 (A0A1S6M251)

This is EC 2.4.1.274, glucosylceramide beta-1,4-galactosyltransferase.
Other names: lactosylceramide synthase
Class: Transferases (EC 2.-.-.-) > Glycosyltransferases (EC 2.4.-.-) > Hexosyltransferases (EC 2.4.1.-)
Comments:
- Involved in the synthesis of several different major classes of glycosphingolipids.
